Stt3a (MGI:MGI:105124)
Organism: Mus musculus
Type: Gene Ontology causal activity model

Other statements:
- Stt3a (located in membrane) [PMID 14576154]